ATIAS_0.3NETWORK_CLUSTER_10
Arabidopsis thaliana, PlantGSEA

Enriched GO terms: plastid  from  Atias et al. BMC Syst Biol. 2009; 3: 86

Collection: other

Genes (68):
ACR11, AR192, AT1G04420, AT1G35420, AT1G43860, AT1G44920, AT1G52870, AT1G53645, AT1G77090, AT2G18330, AT2G36145, AT2G39795, AT2G40700, AT3G03920, AT3G09050, AT3G15080, AT3G27050, AT3G47070, AT3G60750, AT4G24750, AT4G31810, AT4G34090, AT5G02050, AT5G02160, AT5G06550,
AT5G15550, AT5G27470, AT5G41190, CLA1, CRR1, ECT3, EIF2 GAMMA, emb2726, EMB3119, FAD5, FdC1, GLDP1, HCF164, HDT4, HSP60, Hsp89.1, KEA1, LYC, MORF1, mtHsc70-1, NSN1, OHP2, PHB4, PHT2;1, PnsL4,
PPD1, PRMT10, PRPL11, PSB28, PSRP6, PUR5, RIBA3, RPC14, RPH1, RPS9, RRP4, SCO1, SKL1, SKL2, STRS1, Tic62, TOZ, VAR1
